napbb (ZFIN:ZDB-GENE-070112-2132)
GO-CAM causal activity model. Organism: Danio rerio.

Annotated activities:
- napbb acts causally upstream of or within photoreceptor cell maintenance [genetic interaction: PMID 23725763]